A glycan

Properties
* Mass: 1666.6
* Composition: (GalNAc)1 (GlcNAc)4 (LFuc)1 (Man)3

The glycan described above: (GalNAc)1 (GlcNAc)4 (LFuc)1 (Man)3
KEGG glycan G02841

Cross-references
* CCSD
* :
* 25696
* 28602
* 45055
* 46730
* GlyTouCan:
* G44770ZI
* JCGGDB:
* JCGG-STR009780
